Reaction: O2 + N-Acetyl-L-tryptophan <-> H2O2 + N-Acetyl-alpha,beta-Didehydro-L-tryptophan (SABIO-RK)
MetaNetX Reaction: MNXR144455

Chromobacterium violaceum: tryptophan alpha,beta-oxidase (EC 1.3.3.10). Source: L-tryptophan 2',3'-oxidase from Chromobacterium violaceum. Substrate specificity and mechanistic implications (PMID 7559518).
  O2 + N-Acetyl-L-tryptophan => N-Acetyl-alpha,beta-Didehydro-L-tryptophan + H2O2; pH 5.5, 30 °C; concentration(unknown compound) 6.6e-09 M, kcat 47.4 ± 2.4 s^-1, Km(N-Acetyl-L-tryptophan) 7.91e-05 ± 9.9e-06 M, kcat/Km(N-Acetyl-L-tryptophan) 6e+11 M^-1 s^-1, concentration(N-Acetyl-L-tryptophan) 0 to 0.00019 M